Reaction: H2O + O2 + Norspermine <-> H2O2 + 3-Aminopropanal + Bis(3-aminopropyl)amine (SABIO-RK)
Rhea Reaction: 25816
MetaCyc Reaction: RXN-10464

Ascaris suum: spermine oxidase (EC 1.5.3.16).
  - O2 + Norspermine + H2O => H2O2 + Bis(3-aminopropyl)amine + 3-Aminopropanal; rate law Michaelis-Menten; pH 8.5, 37 °C; concentration(Norspermine) 7.5e-05 to 0.005 M, Vmax 6e-08 mol s^-1 g^-1, Km(Norspermine) 0.002 M